Organism: Pyrococcus abyssi (strain GE5 / Orsay)

Sub-pathway: (S)-dihydroorotate from bicarbonate
Step 2 of 3: Aspartate carbamoyltransferase catalytic subunit, gene pyrB (PYRAB13270), UniProt P77918, EC 2.1.3.2
  carbamoyl phosphate + L-aspartate = N-carbamoyl-L-aspartate + phosphate + H(+) [RHEA:20013]
  Evidence for the pathway: by sequence model
Step 3 of 3: Dihydroorotase, gene pyrC (PYRAB17520), UniProt Q9UXV6, EC 3.5.2.3
  (S)-dihydroorotate + H2O = N-carbamoyl-L-aspartate + H(+) [RHEA:24296]
  Cofactors: Zn(2+)
  Function: Catalyzes the reversible cyclization of carbamoyl aspartate to dihydroorotate.
  Evidence for the pathway: by sequence model

Sub-pathway: orotate from (S)-dihydroorotate (NAD(+) route)
Step 1 of 1: Dihydroorotate dehydrogenase B (NAD(+)), catalytic subunit, gene pyrD (PYRAB06530), UniProt Q9V0Y6, EC 1.3.1.14
  (S)-dihydroorotate + NAD(+) = orotate + NADH + H(+) [RHEA:13513]
  Cofactors: FMN
  Location: Cytoplasm
  Function: Catalyzes the conversion of dihydroorotate to orotate with NAD(+) as electron acceptor.
Step 1 of 1: Probable dihydroorotate dehydrogenase B (NAD(+)), electron transfer subunit, gene pyrK (PYRAB17530), UniProt Q9UXV5
  Cofactors: [2Fe-2S] cluster, FAD
  Function: Responsible for channeling the electrons from the oxidation of dihydroorotate from the FMN redox center in the PyrD type B subunit to the ultimate electron acceptor NAD(+).
  Evidence for the pathway: by sequence model

Sub-pathway: UMP from orotate
Step 1 of 2: Orotate phosphoribosyltransferase, gene pyrE (PYRAB11040), UniProt P0CL79, EC 2.4.2.10
  orotidine 5'-phosphate + diphosphate = orotate + 5-phospho-alpha-D-ribose 1-diphosphate [RHEA:10380]
  Cofactors: Mg(2+)
  Function: Catalyzes the transfer of a ribosyl phosphate group from 5-phosphoribose 1-diphosphate to orotate, leading to the formation of orotidine monophosphate (OMP).
  Evidence for the pathway: by sequence model
Step 2 of 2: Orotidine 5'-phosphate decarboxylase, gene pyrF (PYRAB13190), UniProt Q9UZ35, EC 4.1.1.23
  orotidine 5'-phosphate + H(+) = UMP + CO2 [RHEA:11596]
  Function: Catalyzes the decarboxylation of orotidine 5'-monophosphate (OMP) to uridine 5'-monophosphate (UMP).
  Evidence for the pathway: by sequence model

Pathway: UMP biosynthesis via de novo pathway (pyrimidine metabolism) in Pyrococcus abyssi (strain GE5 / Orsay).
